Bordbar2011_TissueSpecific-Hepatocyte_MetabolicNetwork (BioModels MODEL1111070001): genome-scale metabolic model of Homo sapiens
Publication: PMID 22041191
This model is from the article:
A multi-tissue type genome-scale metabolic network for analysis of whole-body systems physiology.
Bordbar A, Feist AM, Usaite-Black R, Woodcock J, Palsson BO, Famili I. BMC Syst Biol. 2011 Oct 31;5(1):180. 22041191 ,
Genome-scale metabolic reconstructions provide a biologically meaningful mechanis tic basis for the genotype-phenotype relationship. The global human metabolic net work, termed Recon 1, has recently been reconstructed allowing the systems analys is of human metabolic physiology and pathology. Utilizing high-throughput data, R econ 1 has recently been tailored to different cells and tissues, including the l iver, kidney, brain, and alveolar macrophage. These models have shown utility in the study of systems medicine. However, no integrated analysis between human tiss ues has been done. RESULTS:
To describe tissue-specific functions, Recon 1 was tailored to describe metabolis m in three human cells: adipocytes, hepatocytes, and myocytes. These cell-specifi c networks were manually curated and validated based on known cellular metabolic functions. To study intercellular interactions, a novel multi-tissue type modelin g approach was developed to integrate the metabolic functions for the three cell types, and subsequently used to simulate known integrated metabolic cycles. In ad dition, the multi-tissue model was used to study diabetes: a pathology with syste mic properties. High-throughput data was integrated with the network to determine differential metabolic activity between obese and type II obese gastric bypass p atients in a whole-body context. CONCLUSION:
The multi-tissue type modeling approach presented provides a platform to study in tegrated metabolic states. As more cell and tissue-specific models are released, it is critical to develop a framework in which to study their interdependencies.

The model has 776 reactions, 729 metabolites and 952 genes. Metabolites by compartment: cytoplasm 347, mitochondrion 173, blood 70, extrasystem 70, endoplasmic_reticulum 35, peroxisome 34.

Subsystems (reactions, genes):
- Carnitine Shuttle: 70, 12
- Transport, Extracellular: 69, 88
- Transport, Mitochondrial: 45, 20
- Fatty Acid Synthesis: 44, 18
- Exchange and demand reactions: 41, 0
- Cholesterol Biosynthesis: 36, 32
- Fatty acid oxidation: 31, 25
- Reactions with no subsystem: 30, 0
- Nucleotides: 30, 121
- Valine, Leucine, and Isoleucine Degradation: 21, 23
- Glycolysis/Gluconeogenesis: 20, 65
- Bile Acid Biosynthesis: 17, 15
- Transport, Peroxisomal: 16, 0
- Pyruvate Metabolism: 15, 27
- Tyrosine metabolism: 14, 20
- Cysteine Metabolism: 12, 9
- Glycine, Serine, and Threonine Metabolism: 11, 16
- Tryptophan metabolism: 11, 15
- Phospholipid Biosynthesis: 11, 30
- Pentose Phosphate Pathway: 11, 16
- Citrate Cycle (TCA): 10, 25
- Other: 10, 17
- Nucleotide Metabolism: 9, 6
- Valine, Leucine, and Isoleucine Metabolism: 9, 8
- Pyrimidine Catabolism: 8, 10
- Transport, Endoplasmic Reticular: 7, 4
- Purine Metabolism: 7, 14
- Pyrimidine Biosynthesis: 7, 6
- Oxidative Phosphorylation: 7, 126
- Heme Biosynthesis: 7, 11
- Vitamins & Cofactor Biosynthesis: 7, 4
- Sphingolipid Metabolism: 6, 16
- Citric Acid Cycle: 6, 9
- Folate Metabolism: 6, 7
- Alanine and Aspartate Metabolism: 5, 7
- Urea Cycle: 5, 9
- Glycerophospholipid Metabolism: 5, 15
- CoA Biosynthesis: 5, 15
- Fatty acid activation: 5, 11
- Fatty acid elongation: 5, 1
- Fructose and Mannose Metabolism: 5, 20
- Proline Biosynthesis: 5, 2
- Glutamate metabolism: 5, 8
- Purine and Pyrimidine Biosynthesis: 5, 8
- Lysine Degradation: 4, 7
- Fatty Acid Biosynthesis: 4, 7
- Arginine and Proline Metabolism: 3, 5
- Valine degradation: 3, 5
- Galactose Metabolism: 3, 7
- Phenylalanine metabolism: 3, 3
- Glycine and Serine Metabolism: 3, 7
- Pyrimidine Metabolism: 3, 12
- Amino Acid Metabolism: 3, 5
- ROS Detoxification: 3, 4
- Glutamate Metabolism: 2, 5
- Methionine Metabolism: 2, 4
- Serine metabolism: 2, 4
- Phospholipid Metabolism: 2, 22
- Central Metabolism: 2, 9
- Histidine Degradation: 2, 3
- Glycogen Metabolism: 2, 7
- Histidine Metabolism: 2, 2
- Inositol Phosphate Metabolism: 2, 3
- Purine and Pyrimidine Metabolism: 2, 1
- Cholesterol Metabolism: 1, 2
- Asparagine Metabolism: 1, 2
- Ketone Body Synthesis: 1, 3
- Sterol Biosynthesis: 1, 1
- Isoleucine degradation: 1, 3
- Starch and Sucrose Metabolism: 1, 3
- Glutathione Metabolism: 1, 1
- Tetrahydrobiopterin: 1, 2
- Proline Metabolism: 1, 2
- beta-Alanine metabolism: 1, 1
- NAD Metabolism: 1, 2
- Triglycerol Degradation: 1, 1
- Triacylglycerol Synthesis: 1, 3

Biomass reaction Biomass Demand, Human Hepatocyte (biosynthesis GAM): 8e-06 1,2-Diacylglycerol, human hepatocyte + 0.5441 L-Alanine + 0.2995 L-Arginine + 0.2838 L-Asparagine + 0.3023 L-Aspartate + 26.4397 ATP + 1.6e-05 Cholesterol ester, hepatocyte + 0.03078 Cholesterol + 1e-06 cardiolipin, hepatocyte + 0.03444 CTP + 0.1332 L-Cysteine + 0.008488 dATP + 0.005659 dCTP + 0.005659 dGTP + 0.008488 dTTP + 8.5e-05 Average fatty acid, human hepatocyte + 0.3586 L-Glutamine + 0.3832 L-Glutamate + 0.6217 Glycine + 0.9399 Glycogen C6H10O5 + 0.03903 GTP + 20.3289 H2O + 0.1327 L-Histidine + 0.2778 L-Isoleucine + 0.5186 L-Leucine + 0.4557 L-Lysine + 0.1031 L-Methionine + 2.1e-05 Phosphatidate, Hepatocyte + 3e-05 Phosphatidylcholine, human hepatocyte + 2.8e-05 Phosphatidylethanolamine, human hepatocyte + 0.1863 L-Phenylalanine + 6e-06 phosphatidyl-1D-myo-inositol, human hepatocyte + 0.2967 L-Proline + 9e-06 Phosphatidylserine, human hepatocyte + 0.3292 L-Serine + 6e-06 Sphingomyelin, hepatocyte + 0.3292 L-Threonine + 2.1e-05 triglyceride, hepatocyte + 0.03431 L-Tryptophan + 0.1352 L-Tyrosine + 0.02067 UTP + 0.3649 L-Valine => 26.4191 ADP + 26.4191 H+ + 26.4191 Phosphate + 0.1431 Diphosphate